Relations of Homo sapiens VASN in Comparative Toxicogenomics Database, through Pathway Commons
Gene-to-gene relations here were derived automatically, often by joining two papers through a shared chemical. They need not mean that one gene acts on the other.

VASN has its expression controlled by ESR2.
VASN is affected by 17beta-estradiol [PMID 20404318, 23019147]; 2,3,7,8-tetrachlorodibenzodioxine [PMID 21802500]; 2-methylcholine [PMID 21179406]; 4,4'-sulfonyldiphenol [PMID 25912373]; Lactic Acid [PMID 30851411]; Licochalcone B [PMID 33647349]; N(alpha)-methyl-L-tryptophan [PMID 31054353]; Resveratrol [PMID 23557933]; Rosiglitazone [PMID 20847119]; Tungsten carbide [PMID 23052192]; all-trans-retinoic acid [PMID 23724009]; aristolochic acid A [PMID 33212167]; benzo[a]pyrene [PMID 20064835, 27901495]; bis(2-chloroethyl) sulfide [PMID 25102026]; bis(2-ethylhexyl) phthalate [PMID 31163220]; bisphenol A [PMID 23019147, 25181051, 30951980, 32156529]; chloropicrin [PMID 26352163]; cisplatin [PMID 19561079]; cobalt atom [PMID 23052192]; copper(II) sulfate [PMID 19549813]; cyclosporin A [PMID 25562108]; cytarabine [PMID 21198554]; diazinon [PMID 22964155]; dinophysistoxin 1 [PMID 21853993, 28939011]; genistein [PMID 23019147].
VASN is affected by hydroquinone [PMID 31256213]; isobutanol [PMID 29432896]; lead(0) [PMID 28903495]; menadione [PMID 20044591]; niclosamide [PMID 36318118]; paracetamol [PMID 21420995, 29067470]; perfluorooctanoic acid [PMID 26879310]; pioglitazone [PMID 20847119]; potassium chromate [PMID 22714537]; potassium dichromate [PMID 23718831]; quercetin [PMID 19207037, 21632981]; silicon dioxide [PMID 25895662]; sunitinib [PMID 31533062]; tert-butyl hydroperoxide [PMID 20847119]; triclosan [PMID 30510588]; troglitazone [PMID 20847119]; urethane [PMID 28818685]; valproic acid [PMID 29154799].